Versatile Triad Alliance: Bile Acid, Taurine and Microbiota
Versatile Triad Alliance: Bile Acid, Taurine and Microbiota. Kalina Duszka. Cells. 2022 Aug;11(15):2337. PMC9367564, F1

Regulation of bile acids (BA) metabolism. BAs are produced in the liver by modifying cholesterol with a series of CYP enzymes. The liver also produces taurine, which can be conjugated to BAs by BAL (BA CoA-ligase) and BAT (BA CoA:amino acid N-acyltransferase) enzymes. BAs secreted from the liver into the intestine undergo deconjugation and a series of modifications generating an array of secondary BAs. The deconjugated taurine is taken up by TauT and BAs by IBAT (ileal BA transporter) and OSTα-OSTβ (organic solute transporter α-β). Afterward, BAs are recirculated via entero-hepatic circulation and transported into the liver by NTCP (sodium-dependent taurocholate co-transporting peptide) and OATP (organic anion-transporting polypeptides). The presence of BAs activates their receptors. Upon stimulation, intestinal TGR5 promotes GLP-1 (glucagon-like-peptide-1) and PYY (peptide-YY) production. At the same time, nuclear receptor FXR (farnesoid X receptor) regulates the expression of genes connected with BAs transport and signaling. One of FXR target proteins, FGF15 (fibroblast growth factor 15), transfers the signal of BAs abundance from the intestine to the liver. Consequently, it reduces BAs’ production and transport via JNK/ERK signaling pathway or together with SHP (small heterodimer partner). Additionally, hepatic FXR surveys for the levels of BAs and signals to adjust BAs’ biosynthesis, conjugation, and transport.

Possible Homo sapiens genes, matched automatically to the figure's text: FGFR4, CYP7A1, CYP8B1, PYY
Possible Mus musculus genes, matched automatically to the figure's text: ba, Fgf15, Fgfr4, Cyp7a1, Cyp8b1, Lce1l, Pyy, vc
